Pathway figure: In silico modeling of a CD4+ T-cell
Paper: Design, Assessment, and in vivo Evaluation of a Computational Model Illustrating the Role of CAV1 in CD4+ T-lymphocytes. Brittany D. Conroy, et al. Front Immunol. 2014;5:599. PMC4257089, Figure 1
Candidate Homo sapiens genes, from OCR of the figure and alias matching: EGFR, BMX, SRC, TGFBR1, BTK, CSK, GJB2, ESR1, AQP3, PTPN1, PTPN11, AR, NGFR, PTPN6, PTEN, TRA, INSR, NEU3, NOS3, PTGS2, APP, CAV2, PLD2, CD28, CAV1, LCK, GRB2, LAT, CDC42, RAF1, BCL10, SHC1, ITK

Caption: In silico modeling of a CD4+ T-cell. (A) Nodal representation of CD4+ T-cell signaling pathways constructed using the Bio-Logic builder inclusive within the Cell Collective. Linkages represent protein–protein, protein–phosphorylation, and kinase interactions. (B) Osprey modeling of predicted CAV1 protein–protein interactions and functions. Linkages are categorized by function and centrality to CAV1. (C) Graphical depiction of CAV1-associated interactions. Major pathway end-points include cell survival, cytoskeletal rearrangement, and cellular proliferation.
